# 1-phospho-alpha-D-glucuronic acid
Type: small molecule
Organism: Homo sapiens
Identifier: CHEBI:681

Targets:
1. 1-phospho-alpha-D-glucuronic acid (small molecule) up-regulates the activity of DRD2 by chemical activation. PMID 7576010
2. 1-phospho-alpha-D-glucuronic acid (small molecule) up-regulates the activity of DRD3 by chemical activation. PMID 7576010